Steroid biosynthesis: steps and enzymes across species

Class: Lipid metabolism. Curated in 25 organisms.

Members:
- 3 beta-hydroxysteroid dehydrogenase/Delta 5-->4-isomerase (EC 1.1.1.145, 5.3.3.1), 12 proteins: a 3beta-hydroxy-Delta(5)-steroid + NAD(+) = a 3-oxo-Delta(5)-steroid + NADH + H(+); a 3-oxo-Delta(5)-steroid = a 3-oxo-Delta(4)-steroid
- Steroid 17-alpha-hydroxylase/17,20 lyase (EC 1.14.14.19, 1.14.14.32), 6 proteins: a C21-steroid + reduced [NADPH--hemoprotein reductase] + O2 = a 17alpha-hydroxy-C21-steroid + oxidized [NADPH--hemoprotein reductase] + H2O + H(+); 17alpha-hydroxyprogesterone + reduced [NADPH--hemoprotein reductase] + O2 = androst-4-ene-3,17-dione + acetate + oxidized [NADPH--hemoprotein reductase] + H2O + 2 H(+); 17alpha-hydroxypregnenolone + reduced [NADPH--hemoprotein reductase] + O2 = 3beta-hydroxyandrost-5-en-17-one + acetate + oxidized [NADPH--hemoprotein reductase] + H2O + 2 H(+)
- 3 beta-hydroxysteroid dehydrogenase/Delta 5-->4-isomerase type 2 (EC 1.1.1.145, 5.3.3.1), 4 proteins: a 3beta-hydroxy-Delta(5)-steroid + NAD(+) = a 3-oxo-Delta(5)-steroid + NADH + H(+); a 3-oxo-Delta(5)-steroid = a 3-oxo-Delta(4)-steroid; pregnenolone + NAD(+) = pregn-5-ene-3,20-dione + NADH + H(+); pregn-5-ene-3,20-dione = progesterone; 3beta-hydroxyandrost-5-en-17-one + NAD(+) = androst-5-ene-3,17-dione + NADH + H(+); androst-5-ene-3,17-dione = androst-4-ene-3,17-dione
- 3 beta-hydroxysteroid dehydrogenase type 7 (EC 1.1.1.-, 1.1.1.181), 3 proteins: 7alpha-hydroxycholesterol + NAD(+) = 7alpha-hydroxycholest-4-en-3-one + NADH + H(+); 7alpha,25-dihydroxycholesterol + NAD(+) = 7alpha,25-dihydroxy-4-cholesten-3-one + NADH + H(+); (25R)-cholest-5-en-3beta,7alpha,26-triol + NAD(+) = (25R)-7alpha,26-dihydroxycholest-4-en-3-one + NADH + H(+); (24S)-7alpha-dihydroxycholesterol + NAD(+) = (24S)-7alpha,24-dihydroxycholest-4-en-3-one + NADH + H(+)
- 3-ketosteroid-9-alpha-monooxygenase, ferredoxin reductase component (EC 1.14.15.30), 3 proteins: androsta-1,4-diene-3,17-dione + 2 reduced [2Fe-2S]-[ferredoxin] + O2 + 2 H(+) = 9alpha-hydroxyandrosta-1,4-diene-3,17-dione + 2 oxidized [2Fe-2S]-[ferredoxin] + H2O
- Flavin-dependent monooxygenase, reductase subunit HsaB (EC 1.5.1.36), 3 proteins: a reduced flavin + NAD(+) = an oxidized flavin + NADH + 2 H(+)
- Flavin-dependent monooxygenase, oxygenase subunit HsaA (EC 1.14.14.12), 3 proteins: 3-hydroxy-9,10-secoandrosta-1,3,5(10)-triene-9,17-dione + FMNH2 + O2 = 3,4-dihydroxy-9,10-secoandrosta-1,3,5(10)-triene-9,17-dione + FMN + H2O + H(+)
- 4,5:9,10-diseco-3-hydroxy-5,9,17-trioxoandrosta-1(10),2-diene-4-oate hydrolase (EC 3.7.1.17, 3.7.1.8), 2 proteins: (1E,2Z)-3-hydroxy-5,9,17-trioxo-4,5:9,10-disecoandrosta-1(10),2-dien-4-oate + H2O = 3-[(3aS,4S,7aS)-7a-methyl-1,5-dioxo-octahydro-1H-inden-4-yl]propanoate + (2Z,4Z)-2-hydroxyhexa-2,4-dienoate + H(+); 2,6-dioxo-6-phenylhexa-3-enoate + H2O = 2-oxopent-4-enoate + benzoate + H(+)
- 3-ketosteroid-9-alpha-monooxygenase, oxygenase component (EC 1.14.15.30), 2 proteins: androsta-1,4-diene-3,17-dione + 2 reduced [2Fe-2S]-[ferredoxin] + O2 + 2 H(+) = 9alpha-hydroxyandrosta-1,4-diene-3,17-dione + 2 oxidized [2Fe-2S]-[ferredoxin] + H2O; androst-4-ene-3,17-dione + NADH + O2 + H(+) = 9alpha-hydroxy-androst-4-ene-3,17-dione + NAD(+) + H2O; 3-oxochol-4-en-22-oate + NADH + O2 + H(+) = 9alpha-hydroxy-3-oxochol-4-en-22-oate + NAD(+) + H2O; 3-oxochola-1,4-dien-22-oate + NADH + O2 + H(+) = 9alpha-hydroxy-3-oxochola-1,4-dien-22-oate + NAD(+) + H2O; 3-oxochol-4-en-22-oyl-CoA + NADH + O2 + H(+) = 9alpha-hydroxy-3-oxochol-4-en-22-oyl-CoA + NAD(+) + H2O; 3-oxochola-1,4-dien-22-oyl-CoA + NADH + O2 + H(+) = 9alpha-hydroxy-3-oxochola-1,4-dien-22-oyl-CoA + NAD(+) + H2O
- 3 beta-hydroxysteroid dehydrogenase/Delta 5-->4-isomerase type 3 (EC 1.1.1.145, 5.3.3.1), 1 protein: a 3beta-hydroxy-Delta(5)-steroid + NAD(+) = a 3-oxo-Delta(5)-steroid + NADH + H(+); a 3-oxo-Delta(5)-steroid = a 3-oxo-Delta(4)-steroid
- 3 beta-hydroxysteroid dehydrogenase/Delta 5-->4-isomerase type 6 (EC 1.1.1.-, 1.1.1.145, 5.3.3.1), 1 protein: a 3beta-hydroxy-Delta(5)-steroid + NAD(+) = a 3-oxo-Delta(5)-steroid + NADH + H(+); a 3-oxo-Delta(5)-steroid = a 3-oxo-Delta(4)-steroid
- 3 beta-hydroxysteroid dehydrogenase/Delta 5-->4-isomerase type 4 (EC 1.1.1.145, 5.3.3.1), 1 protein: a 3beta-hydroxy-Delta(5)-steroid + NAD(+) = a 3-oxo-Delta(5)-steroid + NADH + H(+); a 3-oxo-Delta(5)-steroid = a 3-oxo-Delta(4)-steroid
- KsdD-like steroid dehydrogenase MT0809 (EC 1.3.99.-), 1 protein
- KsdD-like steroid dehydrogenase Rv0785 (EC 1.3.99.-), 1 protein
- 4,5:9,10-diseco-3-hydroxy-5,9,17-trioxoandrosta-1(10),2-diene-4-oate hydrolase (EC 3.7.1.17), 1 protein: (1E,2Z)-3-hydroxy-5,9,17-trioxo-4,5:9,10-disecoandrosta-1(10),2-dien-4-oate + H2O = 3-[(3aS,4S,7aS)-7a-methyl-1,5-dioxo-octahydro-1H-inden-4-yl]propanoate + (2Z,4Z)-2-hydroxyhexa-2,4-dienoate + H(+)
- KsdD-like steroid dehydrogenase MSMEG_5835 (EC 1.3.99.-), 1 protein
- 7-dehydrocholesterol reductase (EC 1.3.1.21), 1 protein: cholesterol + NADP(+) = 7-dehydrocholesterol + NADPH + H(+)
